Pathway figure: Biogenesis of piRNAs: piRNAs are generated from primary and secondary pathways
Paper: piRNA involvement in genome stability and human cancer. Miguel Moyano, et al. J Hematol Oncol. 2015;8:38. PMC4412036, F1
Text mining of the figure suggests these Drosophila melanogaster genes: piwi, AGO3, zuc, aub, us

Caption: Biogenesis of piRNAs: piRNAs are generated from primary and secondary pathways. While most exhaustively explored in Drosophila, the general architecture of these pathways is largely conserved across animals. In the primary pathway, antisense primary piRNAs are cleaved by an endonuclease, most likely Zucchini. Cleaved precursors are incorporated in Aubergine (AUB) or Piwi, with a strong preference for uridine residues at the 5′ end. Subsequently, an exonuclease activity trims the 3′ end to a final length likely to be dictated by protection by the Piwi protein. The 3′ end is then methylated by the Hen enzyme. Aub-bound piRNAs can be amplified in the secondary pathway (ping-pong cycle), which involves the cleavage of a complementary sense transcript by Aub, its trimming, modification, and incorporation in a complex with AGO3. The final outcome is the inhibition of expression of piRNA targets by methylation at the DNA level and by a variety of post-transcriptional mechanisms (not shown in the figure, see text for details).
